Reaction: tryprostatin B (MNXM1100309) + Reduced flavin (MNXM728242) + O2 (MNXM735438) = 6-hydroxytryprostatin B (MNXM1100310) + Flavin (MNXM729101) + H2O (WATER)
Not balanced or not checked.

The same reaction in each source database:
- ModelSEED: O2 + Reduced flavin + Tryprostatin B = H2O + H+ + Flavin + 6-Hydroxytryprostatin B

Names: tryprostatin B 6-hydroxylase
EC numbers: 1.14.14.118 (tryprostatin B 6-hydroxylase)
Source identifiers: ModelSEED rxn46176
MetaNetX MNXR186727
